Kinetic measurements of one enzymatic reaction
Bacillus thermoproteolyticus: thermolysin (EC 3.4.24.27), npr (P00800). Source: Thermolysin: kinetic study with oligopeptides (PMID 4993757).
  forward direction; rate law Michaelis-Menten; pH 7, 40 °C; Km(Benzyloxycarbonyl-Gly-Leu-D-Ala) 0.0166 M, kcat/Km(Benzyloxycarbonyl-Gly-Leu-D-Ala) 300 M^-1 s^-1, concentration(unknown compound) 0.0004 mg/ml, concentration(Benzyloxycarbonyl-Gly-Leu-D-Ala) 0 to 0.025 M, kcat 5.2 s^-1

Reaction: H2O + Benzyloxycarbonyl-Gly-Leu-D-Ala <-> Benzyloxycarbonyl-Gly + Leu-D-Ala (SABIO-RK)
MetaNetX Reaction: MNXR132385